FXYD4: pathway-derived functional interactions
Reactome functional interaction network. Organism: Homo sapiens.

FXYD4 is functionally linked, without direction, to [same complex, same reaction] ATP1A1, ATP1A2, ATP1A3, ATP1A4, ATP1B1, ATP1B2, ATP1B3.
FXYD4 is functionally linked, without direction, to [same reaction] FXYD1, FXYD2, FXYD3, FXYD6, FXYD7.